FBXW9
Organism: Homo sapiens
Identifier: Q5XUX1
Protein name: F-box/WD repeat-containing protein 9

Regulation collected from pathway and interaction resources:
FOXP3 (Forkhead box protein P3) regulates transcription of FBXW9 [HTRIdb; PMID 20554955]
Binding partners, no direction known: SKP1 [HINT, IntAct, Lit-BM-17; PMID 19159283, 33961781, 27705803]

Intercellular roles and location: intracellular